heraclenin
Mus musculus, Comparative Toxicogenomics Database, MeSH C047845

Heraclenin results in increased expression of mRNA:
- Runx2 (PMID 31319076)

Effects on cell and tissue processes:
- heraclenin results in increased positive regulation of biomineral tissue development, in Mesenchymal Stem Cells, Cells, Cultured (PMID 31319076)
- heraclenin results in increased positive regulation of osteoblast differentiation, in Mesenchymal Stem Cells, Cells, Cultured (PMID 31319076)
